Text mining of the figure suggests these Mus musculus genes: Ccnd1, Myc, lt

Caption: NF‐κB signaling pathway in tumorigenesis. Schematic diagram of the mechanism of gene mutation, exogenous carcinogenic stimulation, and inflammation leading to liver cancer. In the mice model, the deletion of Mdr gene leads to the accumulation of bile acids and induces chronic inflammation of the liver. After inflammatory cells migrate to the liver matrix, they release TNFα and invade the liver parenchymal cells between the liver epithelium. TNFα activates the NF‐κB signaling pathway, resulting in the expression of apoptosis‐inhibiting proteins, pro‐proliferation proteins and TNFα and promotes the development of dysplastic nodules into hepatocellular carcinoma. In the damage‐promoted diethylnitrosamine liver cancer model, Kupffer cells are activated by IL‐1α released by dead liver cells. In the low‐grade inflammation‐promoting hepatocellular carcinoma model, the hepatocytes with activated NF‐κB produce cytokines and chemokines. These cytokines and chemokines activate Kupffer cells. In these two models, activated Kupffer cells produce cytokines and growth factors, which promote the expansion of mutated liver cells and the development of liver cancer
Paper: NF‐κB signaling in inflammation and cancer. Tao Zhang, et al. MedComm (2020). 2021 Dec;2(4):618-653. PMC8706767, F3
Pathway figure: NF‐KB signaling in inflammation and cancer
